Regulator: metoprolol
Type: chemical
Organism: Homo sapiens
Identifier: CHEBI:6904

Targets:
- metoprolol (chemical) down-regulates the activity of ADRB1 by chemical inhibition. PMID 10079020